Glycogen biosynthesis in Shewanella sp. (strain MR-7)

Class: Glycan biosynthesis

Member: 1,4-alpha-glucan branching enzyme GlgB, gene glgB (Shewmr7_2836), UniProt Q0HST5, EC 2.4.1.18
  Transfers a segment of a (1->4)-alpha-D-glucan chain to a primary hydroxy group in a similar glucan chain.
  Evidence for the pathway: by sequence model
Member: Glucose-1-phosphate adenylyltransferase, gene glgC (Shewmr7_2833), UniProt Q0HST8, EC 2.7.7.27
  alpha-D-glucose 1-phosphate + ATP + H(+) = ADP-alpha-D-glucose + diphosphate [RHEA:12120]
  Function: Involved in the biosynthesis of ADP-glucose, a building block required for the elongation reactions to produce glycogen. Catalyzes the reaction between ATP and alpha-D-glucose 1-phosphate (G1P) to produce pyrophosphate and ADP-Glc.
  Evidence for the pathway: by sequence model
